MNXR203894: reaction in the MetaNetX namespace

Reaction: D-glucuronate (MNXM1105765) + H(+) (MNXM1) + 2-hydroxy-atorvastatin-lactone / ortho-hydroxy-atorvastatin lactone (MNXM744413) = 2-hydroxy-atorvastatin-lactone-glucuronide (MNXM744414) + H2O (WATER)
Mass and charge balanced.
Compounds:
- D-glucuronate (MNXM1105765; chebi:58720), C6H9O7, charge -1, SMILES O=C([O-])[C@H]1OC(O)[C@H](O)[C@@H](O)[C@@H]1O
- H(+) (MNXM1; mnx:PROTON), H, charge 1, SMILES [H+]
- 2-hydroxy-atorvastatin-lactone / ortho-hydroxy-atorvastatin lactone (MNXM744413; biggM:2hatvlac), C33H33FN2O5, charge 0, SMILES CC(C)C1=C(C(=O)NC2=CC=CC=C2O)C(C2=CC=CC=C2)=C(C2=CC=C(F)C=C2)N1CCC1CC(O)CC(=O)O1
- 2-hydroxy-atorvastatin-lactone-glucuronide (MNXM744414; biggM:2hatvlacgluc), C39H41FN2O11, charge 0, SMILES CC(C)C1=C(C(=O)NC2=CC=CC=C2O)C(C2=CC=CC=C2)=C(C2=CC=C(F)C=C2)N1CCC1CC(OC2OC(C(=O)O)C(O)C(O)C2O)CC(=O)O1
- H2O (WATER; mnx:WATER), H2O, charge 0, SMILES [H]O[H]

The same reaction in each source database:
- VMH 2HATVLACGLUC_GLCAASE: Water + 2-hydroxy-atorvastatin-lactone-glucuronide => D-glucuronate + 2-hydroxy-atorvastatin-lactone / ortho-hydroxy-atorvastatin lactone
- VMH 2HATVLACGLUC_GLCAASEe: Water + 2-hydroxy-atorvastatin-lactone-glucuronide => D-glucuronate + 2-hydroxy-atorvastatin-lactone / ortho-hydroxy-atorvastatin lactone
- VMH 2HATVLACGLUC_GLCAASEepp: Water + 2-hydroxy-atorvastatin-lactone-glucuronide => D-glucuronate + 2-hydroxy-atorvastatin-lactone / ortho-hydroxy-atorvastatin lactone
